ROR1 (ROR family WNT receptor 1)
Homo sapiens, OmniPath curated transcription factor targets

Targets, with the resources that list them (5):
- IL17A (interleukin 17A): KEGG
- IL17F (interleukin 17F): KEGG
- IL22 (interleukin 22): KEGG
- SMAD2 (SMAD family member 2): KEGG
- TIFA (TRAF interacting protein with forkhead associated domain): KEGG
